A compound

## Properties
- Formula: C15H26O
- Exact mass: 222.1984
- Mol weight: 222.37

## Reactions
- trans,trans-Farnesyl diphosphate + H2O <=> this compound + Diphosphate (R07647, EC 4.2.3.22)
- this compound + H2O <=> Geosmin + Acetone (R09487, EC 4.1.99.16)

## Pathways
- Sesquiterpenoid and triterpenoid biosynthesis (map00909)
- Biosynthesis of terpenoids and steroids (map01062)
- Metabolic pathways (map01100)
- Biosynthesis of secondary metabolites (map01110)

## Classification
- Lipids > PR  Prenol lipids > PR01 Isoprenoids > PR0103 C15 isoprenoids (sesquiterpenes) > PR010309 Germacrane sesquiterpenoids
- Phytochemical compounds > Terpenoids > Sesquiterpenoids (C15) > Germacrenes

Name of this compound: (1E,4S,5E,7R)-Germacra-1(10),5-dien-11-ol
KEGG compound C16143
Also called: Germacradienol

## Cross-references
- PubChem: 47205453
- ChEBI: 46734
- LIPIDMAPS: LMPR0103090009
- NIKKAJI: J2.561.677D
